Caption: Representative PI3K pathway inhibitors.
Paper: Small-molecule inhibitors of the PI3K signaling network. Colleen R McNamara, et al. Future Med Chem. ;3(5):549-565. PMC3132554, Figure 3
Pathway figure: Representative PI3K pathway inhibitors
